MNXR201362: 3beta,22alpha-dihydroxysteroid 3-dehydrogenase

Reaction: reduced [NADPH--hemoprotein reductase] (MNXM1090405) + 6-deoxoteasterone (MNXM735212) + O2 (MNXM735438) = oxidized [NADPH--hemoprotein reductase] (MNXM1090406) + 3-dehydro-6-deoxoteasterone (MNXM732213) + 2 H2O (WATER)
Not balanced or not checked.
Compounds:
- reduced [NADPH--hemoprotein reductase] (MNXM1090405; rheaG:11964)
- 6-deoxoteasterone (MNXM735212; chebi:20716), C28H50O3, charge 0, SMILES CC(C)[C@H](C)[C@@H](O)[C@H](O)[C@@H](C)[C@H]1CC[C@H]2[C@@H]3CC[C@H]4C[C@@H](O)CC[C@]4(C)[C@H]3CC[C@]12C
- O2 (MNXM735438; chebi:15379), O2, charge 0, SMILES O=O
- oxidized [NADPH--hemoprotein reductase] (MNXM1090406; rheaG:11965)
- 3-dehydro-6-deoxoteasterone (MNXM732213; chebi:20710), C28H48O3, charge 0, SMILES CC(C)[C@H](C)[C@@H](O)[C@H](O)[C@@H](C)[C@H]1CC[C@H]2[C@@H]3CC[C@H]4CC(=O)CC[C@]4(C)[C@H]3CC[C@]12C
- H2O (WATER; mnx:WATER), H2O, charge 0, SMILES [H]O[H]
EC numbers: 1.14.19.79 (3beta,22alpha-dihydroxysteroid 3-dehydrogenase)

The same reaction in each source database:
- Rhea 69983: 6-deoxoteasterone + reduced [NADPH--hemoprotein reductase] + O2 = 3-dehydro-6-deoxoteasterone + oxidized [NADPH--hemoprotein reductase] + 2 H2O + H(+)
